The function of FLA1 in terms of the flag leaf angle
FLA1, Enhancing GA3 Contents in Flag Leaf Lamina Joint, Increases Flag Leaf Angle to Improve Outcross Rate and Hybrid Rice Seed Production. Zhiyao Dong, et al. Plants (Basel). 2026 Feb;15(3). PMC12899354, F13

Hypothetical model of the function of FLA1 in terms of the flag leaf angle. This figure depicts the FLA1-mediated molecular pathway underlying FLA variation in rice, presenting two scenarios: the upper pathway (normal FLA) involves ARP1 suppressing auxin activity, which results in elevated ARF7 transcription; ARF7 then inhibits CLA1 and GA20ox2 via a putative regulatory relationship, leading to a typical rice flag leaf angle, while the lower pathway (large FLA) features FLA1 mediating ARP1 degradation to enhance auxin activity and reduce ARF7 transcription; reduced ARF7 thus relieves its inhibition on CLA1 and GA20ox2, promoting GA3 accumulation and consequently an enlarged rice flag leaf angle. Note: dashed lines represent putative regulatory relationships; red arrows indicate reduced activity; green arrows indicate increased activity; blue arrows indicate increased content; black upward arrows (↑) denote elevated transcription levels; black downward arrows (↓) denote reduced transcription levels

Text mining of the figure suggests these Homo sapiens genes: PITX2, NR2F2, ANGPTL1, ACTR1A, ARFRP1, APOBEC2, ARL14, SUGCT, LARGE1, RP1
